Regulon: TtrR regulon
Organism: Proteus mirabilis HI4320
Source: RegPrecise 3
Regulator type: Transcription factor
Regulation mode: activator
Size: 5 genes in 2 operons
Method: comparative genomics reconstruction; positions are relative to the first gene's start codon
Biological process: Tetrathionate reduction
Effector: Tetrathionate
Regulator family: LuxR
Regulator locus tag: PMI1685
Regulog: TtrR - Enterobacteriales

Regulated operons:
- ttrB-ttrC-ttrA. Site: GAGTATGTGGTAAACCACAATAGG at -121 (score 6.5). Genes: ttrB (PMI1683): Tetrathionate reductase, subunit B; ttrC (PMI1682): Tetrathionate reductase subunit C; ttrA (PMI1681): Tetrathionate reductase subunit A.
- ttrS-ttrR. Site: CCTATTGTGGTTTACCACATACTC at -66 (score 6.5). Genes: ttrS (PMI1684): Tetrathionate reduction sensor protein TtrS; ttrR (PMI1685): Tetrathionate reduction response regulator protein TtrR, LuxR family.
